Oxidized-Rubredoxins (cpd27750) in ModelSEED biochemistry

formula FeR8, charge 3; SMILES *[*][Fe+3]([*]*)([*]*)[*]*

Synonyms: an oxidized rubredoxin

MetaCyc Oxidized-Rubredoxins

Formed in:
- 2 H+ + O2- + Reduced-Rubredoxins <=> H2O2 + Oxidized-Rubredoxins (rxn17145, EC 1.15.1.2)
- O2 + 2 H+ + Octane + Reduced-Rubredoxins <=> H2O + 1-Octanol + Oxidized-Rubredoxins (rxn19133, EC 1.14.15.3)
- O2 + 2 H+ + 2,5-Diketocamphane + Reduced-Rubredoxins <=> H2O + 5-Oxo-1,2-campholide + Oxidized-Rubredoxins (rxn19250, EC 1.14.15.2)
- NAD + H+ + 2 Reduced-Rubredoxins <=> NADH + 2 Oxidized-Rubredoxins (rxn20793, EC 1.18.1.1)
- H+ + NAD-P-OR-NOP + 2 Reduced-Rubredoxins <=> NADH-P-OR-NOP + 2 Oxidized-Rubredoxins (rxn20794, EC 1.18.1.4)
- NAD + H+ + Reduced-Rubredoxins <=> NADH + Oxidized-Rubredoxins (rxn28150, EC 1.18.1.1)
- O2 + 2 H+ + Octane + 2 Reduced-Rubredoxins <=> H2O + 1-Octanol + 2 Oxidized-Rubredoxins (rxn43397, EC 1.14.15.3)